Text mining of the figure suggests these Homo sapiens genes: PTPN5, AGRN, MUSK

Caption: Two models of the signaling pathway of agrin. The first step in the signaling pathway is the activation of the MuSK receptor tyrosine kinase by agrin. The subsequent tyrosine phosphorylation of the AChR is dependent on MuSK activation. The results presented here are consistent with two models. (1) The intracellular calcium-regulated step occurs downstream of AChR phosphorylation. (2) The AChR phosphorylation is on a pathway parallel to (but not necessarily required for) agrin-induced AChR clustering. See Discussion for details.
Paper: Intracellular Calcium Regulates Agrin-Induced Acetylcholine Receptor Clustering. Laura J. Megeath, et al. J Neurosci. 1998 Jan 15;18(2):672-678. PMC6792545, F7
Pathway figure: Two models of the signaling pathway of agrin
